Pathway figure: Mitochondrial apoptotic pathway involving p53 and ceramide in response to stress: Ceramide activates protein phosphatase 2A (PP2A) which dephosphorylates Bcl-2 and inhibits its antiapoptotic activity
Paper: p53 and Ceramide as Collaborators in the Stress Response. Rouba Hage-Sleiman, et al. Int J Mol Sci. 2013 Mar;14(3):4982-5012. PMC3634419, F2
Text mining of the figure suggests these Homo sapiens genes: TP53, TP63, TP73, BBC3, PMAIP1, BAX, BAK1, BCL2, PTPA, CASP1, CASP2, CASP4, CASP5, CASP6, CASP8, CASP9, CASP10, CASP12, CASP14, CASP3, CASP7

Caption: Mitochondrial apoptotic pathway involving p53 and ceramide in response to stress: Ceramide activates protein phosphatase 2A (PP2A) which dephosphorylates Bcl-2 and inhibits its antiapoptotic activity. Ceramide generated in the endoplasmic reticulum translocates to the mitochondria. Additionally, another pool of ceramide can be generated in the mitochondria. On the other hand, nuclear p53 activates the transcription of proapoptotic genes (Puma, Noxa, Bax and Bak). Bak elevates the activity of ceramide synthase in the mitochondrial outer membrane. Mitochondrial ceramides form large stable barrel-like channels either alone or with Bax. These channels are used to release cytochrome c to the cytoplasm resulting in activation of caspases and execution of apoptosis. Cytoplasmic p53 interacts with Bcl-xL in the mitochondria preventing it from disassembling ceramide and Bax channels. Puma and Noxa bind to antiapoptotic Bcl-2 family proteins freeing Bax and/or Bak from them. Noxa is also involved in the mitochondrial p53 and ceramide-dependent apoptosis but the specific pathway is still unclear.
